plxnc1 (ZFIN:ZDB-GENE-030131-1620)
Organism: Danio rerio
Type: Gene Ontology causal activity model

Annotated activities:
- plxnc1 acts causally upstream of or within positive regulation of GTPase activity [direct assay: PMID 24137545]